Clec4b1 (MGI:MGI:1917060)
Organism: Mus musculus
Type: Gene Ontology causal activity model

Annotated activities:
- Clec4b1 acts causally upstream of or within positive regulation of release of sequestered calcium ion into cytosol [direct assay: PMID 12777403]